Ice2 (MGI:MGI:2135947)
GO-CAM causal activity model. Organism: Mus musculus.

Other statements:
- Ice2 (located in nucleus) [PMID 15606750]